Pvalb (MGI:MGI:97821)
Organism: Mus musculus
Type: Gene Ontology causal activity model

Other statements:
- Pvalb (located in axon) [direct assay: PMID 15479642]
- Pvalb (located in cytoplasm (part of neuron; part of neocortex layer)) [direct assay: PMID 12115678]
- Pvalb (located in cytoplasm (part of trigeminal nucleus; part of sensory neuron)) [direct assay: PMID 16040009]
- Pvalb (located in cytoplasm) [direct assay: PMID 12716955]